lupanine biosynthesis

Organisms with evidence: Lupinus albus, Lupinus termis, Lupinus polyphyllus
Source: PlantCyc 17.0

Identifier: PWY-5468
Pathway class: Quinolizidine Alkaloid Biosynthesis
Expected taxonomic range: Fabaceae
References: PMID 16662483, 7389917, 8195240

Summary:
Lupanine is a tetracyclic quinolizidine alkaloid. Quinolizidine alkaloids are mainly distributed in the family Leguminosae. In some leguminous species, the final products of their biosynthesis as well as the storage forms are the ester alkaloids, usually as the esters of acetic acid, tiglic acid, p-coumaric acid, and ferulic acid. The tigloyl esters of quinolizidine alkaloids are found as the major forms among ester alkaloids in some Lupinus plants including L. termis, L. albus, and L. polyphyllus. Quinolizidine alkaloids were shown to have inhibitory activities against insects. The pathway occurs in the chloroplast[PMID 7389917, 16662483].

Reaction steps:
1. L-lysine + H+ => cadaverine + CO2 (EC 4.1.1.18; LYSDECARBOX-RXN)
   enzyme: lysine decarboxylase [Lupinus polyphyllus], gene not recorded; activated by Fe2+
   enzyme: lysine decarboxylase [Arabidopsis thaliana], gene not recorded; evidence: PMID 10578049. Note: The Arabidopsis SAMDC gene was expressed in an E. coli heterologous expression system. The purified enzyme was shown to catalyze the conversion of S-adenosyl-L-methionine into S-adenosyl 3-(methylsulfanyl)propylamine. In addition, the enzyme was also shown to catalyze the decarboxylation of L-lysine. The catalytic complex is a α2β2 heterotetramer. Both subunits are encoded by the same gene, which is first translated into a preprotein that is differentially cleaved into subunits α and β. Several mutants were analyzed: the K81A and C83A mutants showed higher specific activities towards lysine, 6- and 2-fold higher than wild type AdoMetDC, respectively. In the case of the K81A mutant, the enzymatic activities towards ornithine and arginine were also increased 2- and 4-fold, respectively. However, the C50A and C230A mutants showed enzymatic activities similar to wild type. The mutation in K81A affected primarily the substrate binding without a significant effect on the catalytic activity.
2. cadaverine + pyruvate => H+ + 17-oxosparteine + L-alanine + H2O (RXN-8688)
   enzyme: 17-oxosparteine synthase [Lupinus polyphyllus], gene not recorded
3. 17-oxosparteine => lupanine (RXN-8692)
   no enzyme is linked to this step in the database
4. lupanine => 13-hydroxylupanine (RXN-8693)
   no enzyme is linked to this step in the database
5. 13-hydroxylupanine + (E)-2-methylcrotonoyl-CoA => 13-[(E)-2-methylcrotonoyl]oxylupanine + coenzyme A (EC 2.3.1.93; RXN-8694)
   enzyme: 13-hydroxylupanine O-tigloyltransferase [Lupinus polyphyllus], gene not recorded
   enzyme: 13-hydroxylupanine O-tigloyltransferase [Lupinus termis], gene not recorded; activated by L-dithiothreitol; inhibited by p-chloromercuriphenylsulfonate, N-ethylmaleimide, coenzyme A (competitive), lupanine
   enzyme: 13-hydroxylupanine O-tigloyltransferase [Lupinus albus], encoded by AB181292; inhibited by p-chloromercuribenzoate, diethylpyrocarbonate; evidence: PMID 15659437. Note: A cDNA encoding a 13-hydroxylupanine O-tigloyltransferase was isolated from Lupinus albus. The recombinant protein expressed and purified from E.coli had comparable activity towards both 13alpha-hydroxylupanine and 13alpha-hydroxymultiflorine. Besides, tigloyl-CoA, the recombinant enzyme can also use benzoyl-CoA as acyl donor. The activity with benzoyl-CoA was 1.8-fold higher than that with tigloyl-CoA. The gene was expressed in roots and hypocotyls but not in cotyledons or leaves.

Genes (1): AB181292
